MNXR102665: PI345P3P 16 0 18 2

Reaction: Phosphatidylinositol 4,5-bisphosphate (homo sapiens, C16:0, C18:2) + phosphate = Pail345p hs 16 0 18 2 + H2O
Not balanced or not checked.
Compounds:
- Phosphatidylinositol 4,5-bisphosphate (homo sapiens, C16:0, C18:2) (MNXM146603; biggM:pail45p_hs_16_0_18_2)
- phosphate (MNXM9; chebi:43474), HO4P, charge -2, SMILES [H]OP(=O)([O-])[O-]
- Pail345p hs 16 0 18 2 (MNXM147547; biggM:pail345p_hs_16_0_18_2)
- H2O (WATER; mnx:WATER), H2O, charge 0, SMILES [H]O[H]

The same reaction in each source database:
- BiGG PI345P3P_16_0_18_2 (PI345P3P 16 0 18 2): Phosphate + Phosphatidylinositol 4,5-bisphosphate (homo sapiens, C16:0, C18:2) = H2O H2O + Pail345p hs 16 0 18 2[c]
